Conserved Regulation of p53 Network Dosage by MicroRNA–125b Occurs through Evolving miRNA–Target Gene Pairs
Conserved Regulation of p53 Network Dosage by MicroRNA–125b Occurs through Evolving miRNA–Target Gene Pairs. Minh T. N. Le, et al. PLoS Genet. 2011 Sep;7(9):e1002242. PMC3174204, F6

(A) Human p53 network. (B) Mouse p53 network. (C) Zebrafish p53 network. Models were constructed by Ingenuity Pathway Analysis. Red: predicted targets validated by 3 assays; Orange: predicted targets validated by 2 assays; Yellow: predicted targets validated by 1 assay; Pink: predicted targets not validated by any assay, but validated by 3 assays in another species. (D) Incoherent feedforward loop (FFL) motifs characterize miR-125b regulation of p53 network genes that mediate apoptosis or cell cycle arrest.

Automatic matches of the figure's words to Homo sapiens gene names (unchecked): ATR, ATM, TP63, TTR, BAD, PTEN, PRKRA
